Chlorpyrifos
Hyalella azteca, Comparative Toxicogenomics Database, MeSH D004390

Interactions in context:
- ACE-1 protein modified form affects the susceptibility to Chlorpyrifos (PMID 32211056)
- [Atrazine co-treated with Chlorpyrifos] results in decreased activity of ACHE protein (PMID 12109753)
